RHEA:61960: a 1-O-hexadecyl-2-acyl-sn-glycero-3-phosphoethanolamine + 2 Fe(II)-[cytochrome b5] + O2 + 2 H(+) = a 1-O-(1Z-hexadecenyl)-2-acyl-sn-glycero-3-phosphoethanolamine + 2 Fe(III)-[cytochrome b5] + 2 H2O

Left side:
- a 1-O-hexadecyl-2-acyl-sn-glycero-3-phosphoethanolamine [1-O-hexadecyl-2-acyl-sn-glycero-3-phosphoethanolamine zwitterion]: CHEBI:145186; formula C22H45NO7PR, charge 0; SMILES [1*]C(=O)O[C@H](COCCCCCCCCCCCCCCCC)COP(=O)([O-])OCC[NH3+]
- O2 [dioxygen]: CHEBI:15379; formula O2, charge 0; SMILES O=O
- 2 x Fe(II)-[cytochrome b5]: GENERIC:10438; reactive part Fe(2+) (CHEBI:29033)
- 2 x H(+) [hydron]: CHEBI:15378; formula H, charge 1; SMILES [H+]
Right side:
- a 1-O-(1Z-hexadecenyl)-2-acyl-sn-glycero-3-phosphoethanolamine [1-O-(1Z-hexadecenyl)-2-acyl-sn-glycero-3-phosphoethanolamine zwitterion]: CHEBI:145181; formula C22H43NO7PR, charge 0; SMILES [1*]C(=O)O[C@H](CO/C=C\CCCCCCCCCCCCCC)COP(=O)([O-])OCC[NH3+]
- 2 x Fe(III)-[cytochrome b5]: GENERIC:10439; reactive part Fe(3+) (CHEBI:29034)
- 2 x H2O [water]: CHEBI:15377; formula H2O, charge 0; SMILES O
Reaction SMILES (left to right): [1*]C(=O)O[C@H](COCCCCCCCCCCCCCCCC)COP(=O)([O-])OCC[NH3+].[Fe+2].[Fe+2].O=O.[H+].[H+]>>[1*]C(=O)O[C@H](CO/C=C\CCCCCCCCCCCCCC)COP(=O)([O-])OCC[NH3+].[Fe+3].[Fe+3].[H]O[H].[H]O[H]
Status: approved, chemically balanced.
Gene Ontology function: GO:0050207 plasmanylethanolamine desaturase activity
Specific form of: a 1-(1,2-saturated alkyl)-2-acyl-sn-glycero-3-phosphoethanolamine + 2 Fe(II)-[cytochrome b5] + O2 + 2 H(+) = a 1-O-(1Z-alkenyl)-2-acyl-sn-glycero-3-phosphoethanolamine + 2 Fe(III)-[cytochrome b5] + 2 H2O (RHEA:22956)

Enzymes curated in Swiss-Prot (3 proteins, 3 organisms):
- Homo sapiens (Human): PEDS1, Plasmanylethanolamine desaturase 1 (A5PLL7; physiological direction left-to-right; experimental; PMID:31604315)
- Bos taurus (Bovine): PEDS1, Plasmanylethanolamine desaturase 1 (A6QLM0; physiological direction left-to-right; by similarity)
- Mus musculus (Mouse): Peds1, Plasmanylethanolamine desaturase 1 (Q99LQ7; physiological direction left-to-right; by similarity)

Literature: PMID:31604315
